Category: Prostate
Organism: Homo sapiens
Source: UniProt tissue, tissue

Members (916):
AADAT, ABCB10, ABCC3, ABCC4, ABHD11, ABHD14B, ABI2, ACE, ACP3, ACP4, ACP6, ACTL7B, ADAM17, ADAMTS18, ADAMTS20, ADAMTSL3, ADRA1A, AGPAT1, AGPAT4, AGR2, AGR3, AIG1, AKAP1, AKR1A1, AKR1C1, AKR1C3, AKR7A2, ALKAL1, ALKBH2, ALKBH3, ALKBH7, ALOX15B, ANGPTL2, ANLN, ANP32B, ANP32E, ANTXR2, AOC3, APC, APCDD1, APOBEC3B, APOBEC3C, APOL1, APOL2, APOL3, APOL6, ARAP1, ARFGAP3, ARG2, ARHGAP23
ARHGEF26, ARHGEF4, ARHGEF5, ARID1A, ARID4B, ARL6IP4, ARMC3, ARMCX1, ARMCX2, ARTN, ASH2L, ASMTL, ASXL1, ATN1, ATP10A, ATP2C2, AURKA, AVEN, AVIL, AWAT1, B3GNTL1, B4GALT2, B4GALT3, B4GAT1, BACE2, BAG1, BAIAP2, BAMBI, BANF1, BANF2, BBS7, BCAS1, BCAS3, BCL2L11, BCL2L12, BCL9, BCL9L, BCO2, BCORL1, BDNF, BEX3, BIRC5, BMP2, BNC2, BRINP1, BTBD10, BTBD8, BTG3, C11orf24, C1RL
C1orf21, C8orf17, CA12, CA13, CADM4, CALML3, CALML6, CAMKK2, CASP1, CASP10, CATIP, CBFA2T2, CBR3, CC2D2A, CCAR1, CCDC22, CCDC30, CCDC69, CCL20, CCL28, CCL8, CCN6, CCNDBP1, CCNE2, CCNG2, CCP110, CD300LF, CDC123, CDCA4, CDH10, CDIPT, CDKL5, CDS1, CEACAM19, CEACAM3, CEMIP, CENPM, CEP43, CHODL, CHPT1, CHRDL2, CHST8, CHST9, CILK1, CKAP2, CKLF, CLCA2, CLDN7, CLOCK, CMAS
CMTM4, CNOT9, CNTROB, COL21A1, COLCA1, COLEC10, CPNE3, CPNE4, CPTP, CRB3, CREB3L1, CREB3L4, CRISP3, CRTC2, CRTC3, CRY2, CSGALNACT1, CST5, CTAG2, CTF1, CTNND1, CTSF, CX3CL1, CXADR, CXCL11, CYP1B1, CYP2A13, CYP3A4, CYP3A43, CYP4F3, CYP4F8, CYP4X1, CYP51A1, CYP7B1, CYS1, DAB2, DAB2IP, DAZAP2, DCAF6, DCLK1, DCPS, DDX28, DDX60, DEFB131A, DELEC1, DENND4A, DERPC, DHCR24, DHRS7, DIABLO
DIAPH2, DIRC1, DLC1, DLEC1, DLG5, DMRTA1, DMTF1, DNAAF6, DNAJA1, DNAJB6, DNALI1, DNASE2B, DNMT3B, DOCK4, DPH2, DPP8, DSG4, DSTYK, DUOX1, DUOX2, DUSP23, DYNLRB1, DYNLRB2, DYNLT1, EAF1, EAF2, EBAG9, EDA, EDARADD, EED, EFNA3, EFNA4, EGF, EHF, ELAC2, ELF1, ELF2, ELF3, ELF5, ELOVL4, ELOVL5, EMILIN1, ENOX1, ENOX2, ENPP3, ENTPD2, ENTPD3, ENTPD5, EPB41L4B, EPDR1
ERLIN1, ERV3-1, ERVFRD-1, ERVS71-1, ERVW-1, ESR2, ETNK2, ETV1, EXO1, FA2H, FAAH, FAAH2, FAM110A, FAM110B, FAM110C, FAM167A, FAM170A, FAM3B, FAM50A, FAT3, FBLN5, FBN3, FDCSP, FERMT1, FEV, FHL1, FLG, FLG2, FLNB, FLT4, FOCAD, FOLH1B, FOXA1, FOXO1, FXYD1, FZD1, FZD10, FZD2, FZD4, FZD6, G6PC3, GABARAPL2, GABRP, GAL3ST4, GALNT12, GALNT3, GALNT6, GALNT9, GDF15, GIN1
GLIPR1L2, GLYATL2, GMPR2, GNAQ, GNMT, GNRH2, GNRHR, GOLM1, GPAT3, GPR27, GPR87, GPRC5A, GPRC5B, GPRC5C, GPRC5D, GPRC6A, GREM1, GRHL2, GRHL3, GSK3B, GSTO2, HACD2, HAS1, HASPIN, HCFC2, HCG22, HDAC8, HGD, HIC1, HILPDA, HIP1, HIPK3, HMBOX1, HMGN2P46, HMGN3, HNF4G, HNRNPDL, HPSE2, HRH4, HSD11B2, HSD17B4, HSD17B6, HSD17B7, HSD17B8, HSDL1, HSH2D, HTR3A, HTR3B, HUS1B, IFI16
IFT81, IGF2BP1, IGFBPL1, IGSF1, IKBKB, IKBKE, IL17B, IL17RC, IL18R1, IL18RAP, IL1RAPL1, IL20, IL22RA2, IL25, IL27RA, IL31RA, IL34, ILDR1, ILDR2, ING3, INTS14, IQSEC2, IRAK2, ISLR, ITGA11, ITGA7, ITGB1BP1, ITGB3, ITGB3BP, ITLN1, JAKMIP3, JAZF1, JMJD6, JPT1, JPT2, KCMF1, KCNE1, KCNE2, KCNIP1, KCNK1, KCNK15, KCNK3, KCNQ1, KCNV2, KIF1B, KIF2C, KIF5C, KIF7, KL, KLF6
KLHL5, KLK10, KLK11, KLK13, KLK14, KLK15, KLK4, KLK6, KLKP1, KMT2B, KRBOX4, KTN1, LAMA4, LAMP2, LCN1, LCN2, LEPR, LGR4, LHFPL6, LIG3, LIG4, LIMA1, LINC00114, LINS1, LIPH, LMBR1L, LOXL2, LPAR1, LPAR2, LPAR3, LPIN2, LRAT, LRP3, LRRC1, LTBP3, LTF, LXN, LZTFL1, LZTS1, LZTS2, MADCAM1, MADD, MAFIP, MAGEA11, MAP3K14, MAP3K7, MAP4K5, MAPK8IP1, MAPK8IP2, MCRS1
MDFIC, MEFV, MERTK, METTL3, MFSD10, MGAT4A, MGST2, MIA2, MICA, MICB, MLH1, MLLT11, MLX, MMP19, MMP2, MMP23B, MNAT1, MOB1A, MOB1B, MRPL43, MSMB, MSRB2, MTDH, MTMR4, MTSS1, MUC15, MUC20, MUC3A, MUC4, MUCL1, MYO18B, MYO5C, MYO6, MYO9B, MYOCD, MYOZ1, MYZAP, NAALAD2, NAGLU, NBEA, NBEAL1, NBEAP1, NCOA6, NCOA7, NDN, NDOR1, NDRG1, NEDD4L, NEDD8, NEK7
NEURL1B, NFATC2, NHERF1, NHP2, NINJ2, NIT2, NKD1, NKX3-1, NLGN4Y, NLRC4, NLRC5, NLRP1, NME4, NME6, NOX1, NOXA1, NPBWR1, NPFFR2, NPSR1, NRG1, NRG3, NTF4, NTN1, NTN4, NTSR1, NTSR2, NUB1, NUCKS1, NUDC, NUDT11, NUFIP1, NUPR1, NWD1, OBP2B, OCIAD1, OLFM4, OR51E1, OR51E2, ORC5, OSGEPL1, OSR1, P3H4, PADI1, PAIP2B, PAK4, PAK6, PALLD, PAPPA, PAPSS1, PARP10
PARP2, PARP3, PASK, PATE2, PATE3, PATE4, PBOV1, PCBP1, PCOTH, PCSK7, PDCL3, PDE11A, PDE9A, PDGFC, PDGFD, PDIK1L, PDLIM1, PDZD2, PEG10, PER1, PHF20, PI15, PI16, PIAS4, PIBF1, PIH1D1, PIK3C2G, PIK3CD, PINK1, PITPNM2, PLA1A, PLA2G10, PLA2G15, PLA2G2A, PLA2G2D, PLA2G2F, PLD6, PLEKHM1, PLPP1, PLPP4, PLSCR1, PLSCR3, PLSCR4, PMEPA1, PNN, PNO1, PNPO, POFUT2, POLK, POLR2M
POTEC, POTED, PPIL2, PPP1R13L, PPP6R3, PQBP1, PRAC1, PRAC2, PRDM4, PRDM8, PRG2, PRMT2, PROKR1, PROM2, PRPF40B, PRR7, PRSS22, PRSS8, PSAT1, PTCHD3, PTGDS, PTGIS, PTK6, PTPRN2, PTPRR, PTPRU, PTTG2, PUF60, PXDN, PYY2, QRFP, RAB2B, RAB6C, RAD51AP1, RAD51C, RAD51D, RAD54B, RALGPS1, RAP2C, RBPMS, RELL2, REM1, RFFL, RFPL1, RFPL2, RGCC, RHCG, RHNO1, RHOXF1, RHPN2
RIPK2, RLN1, RLN2, RNF11, RNF115, RNF135, RNF34, RNF41, RNF6, RNPC3, RPAIN, RPRD1B, RPS6KA2, RSPO1, RTKN, RTP3, RUNDC3B, RWDD3, RXFP1, RXFP4, SAMD11, SARG, SCGB3A1, SDCCAG8, SDF2L1, SEC14L2, SELENBP1, SELENOF, SELENOW, SEMA3C, SEMA4D, SENP6, SEPTIN8, SERPINA5, SERPINB11, SFRP2, SH2B2, SH2D2A, SH3BP5, SH3GL1, SHF, SIAE, SIGLEC9, SIGMAR1, SIL1, SIRPA, SIVA1, SLA2, SLC10A4, SLC10A6
SLC10A7, SLC22A2, SLC22A3, SLC22A4, SLC23A1, SLC25A33, SLC26A9, SLC28A3, SLC2A12, SLC2A7, SLC30A10, SLC30A6, SLC34A2, SLC35B2, SLC35F6, SLC39A2, SLC39A6, SLC39A9, SLC41A1, SLC44A4, SLC45A3, SLC4A2, SLC4A4, SLC4A7, SLC51A, SLC51B, SLC52A3, SLC5A8, SLC6A14, SLC6A16, SLC6A19, SLC6A8, SLC7A3, SLC7A8, SLC9A2, SLCO1A2, SLCO1B1, SLCO4A1, SMAD9, SMARCD3, SMIM29, SNAI2, SOCS2, SORBS2, SORL1, SORT1, SOX12, SOX13, SOX18, SP110
SP140, SPAG8, SPATA2, SPDYA, SPINK5, SPINT2, SPMIP8, SPRED2, SRD5A2, SRSF8, SSPN, SSX1, SSX2, ST18, STARD9, STC1, STC2, STEAP2, STEAP4, STK33, STK40, STYK1, SUCLG2, SUCO, SULT2B1, SYBU, SYNCRIP, SYT17, SYTL1, TAAR1, TAC4, TACC2, TBL1Y, TCAF1, TCAF2, TCEAL1, TCEAL7, TCF20, TERF2, TESK2, TFAP2D, TFR2, TGIF2, TGM4, TICAM2, TINAGL1, TLK2, TM7SF2, TMC6, TMC8
TMCO1, TMEFF2, TMEM121B, TMEM183BP, TMEM184C, TMEM205, TMEM219, TMEM43, TMEM47, TMEM9, TMEM98, TMPRSS11E, TMX3, TNFRSF10B, TNFRSF10D, TNFRSF11B, TNFRSF19, TNFRSF21, TNFRSF25, TNFSF10, TNFSF12, TNFSF15, TNIP3, TNKS1BP1, TNKS2, TNS4, TOPORS, TP53, TP53BP2, TP53TG5, TP63, TP73, TPD52, TPT1, TRAF5, TRDMT1, TREX2, TRIB3, TRIM28, TRIM29, TRIM32, TRIM33, TRIM36, TRIP10, TRPC3, TRPM4, TRPM8, TRPV5, TRPV6, TSKS
TSLP, TSPYL1, TSSK6, TTBK1, TUSC3, TWF1, TWNK, TXNDC11, TXNRD2, UBE2K, UGDH, UGT2B15, UGT2B17, ULK3, UMODL1, UNC80, UNC93A, UPF3B, UPK1A, USH2A, USP25, USP37, USP51, UTP20, UXT, VEGFC, VPS13B, VPS45, VSIG2, WDR19, WDR25, WDR77, WFDC12, WIPF1, WNT2B, WNT3A, WNT7B, WRAP73, WWOX, XPNPEP2, XPO1, XRN2, XRRA1, ZBTB7A, ZC3HC1, ZER1, ZFYVE26, ZMIZ1, ZMIZ2, ZMPSTE24
ZNF174, ZNF185, ZNF200, ZNF263, ZNF264, ZNF283, ZNF284, ZNF304, ZNF324, ZNF396, ZNF397, ZNF468, ZNF593, ZNF652, ZNF71, ZNF750